Regulon: Rv1985c regulon
Species: Mycobacterium tuberculosis H37Rv
Database: Abasy Atlas
Regulator gene: HTH-type transcriptional regulator

Activated targets (1):
- Rv1985c, HTH-type transcriptional regulator: weak evidence

Repressed targets (2):
- trcR, two component transcriptional regulator TrcR: weak evidence
- echA14, enoyl-CoA hydratase EchA14: weak evidence

Targets with no stated sign (145):
- Rv0323c, hypothetical protein: weak evidence
- cyp140, cytochrome P450 Cyp140: weak evidence
- hsaA, flavin-dependent monooxygenase oxygenase subunit HsaA: weak evidence
- Rv2323c, hypothetical protein: weak evidence
- ald, L-alanine dehydrogenase: weak evidence
- idsB, polyprenyl synthetase IdsB: weak evidence
- ppe49, PPE family protein PPE49: weak evidence
- Rv2809, hypothetical protein: weak evidence
- fadA, acyltransferase: weak evidence
- prpR, transcriptional regulator: weak evidence
- PPE7, PPE family protein PPE7: weak evidence
- Rv2203, membrane protein: weak evidence
- gmhA, phosphoheptose isomerase: weak evidence
- pks3, polyketide beta-ketoacyl synthase: weak evidence
- Rv2059, hypothetical protein: weak evidence
- mce3R, transcriptional repressor Mce3R: weak evidence
- lsr2, iron-regulated H-NS-like protein: weak evidence
- Rv2744c, alanine-rich protein: weak evidence
- Rv3740c, diacyglycerol O-acyltransferase: weak evidence
- Rv0268c, hypothetical protein: weak evidence
- hrp1, hypoxic response protein: weak evidence
- Rv2623, universal stress protein: weak evidence
- Rv2628, hypothetical protein: weak evidence
- Rv1813c, hypothetical protein: weak evidence
- Rv1674c, transcriptional regulator: weak evidence
- nrdF1, ribonucleoside-diphosphate reductase subunit beta NrdF1: weak evidence
- Rv1734c, hypothetical protein: weak evidence
- erg3, membrane-bound C-5 sterol desaturase: weak evidence
- hbhA, heparin binding hemagglutinin HbhA: weak evidence
- Rv2100, hypothetical protein: weak evidence
- Rv2633c, hypothetical protein: weak evidence
- Rv0597c, hypothetical protein: weak evidence
- Rv0500A, DNA-binding protein: weak evidence
- Rv2730, hypothetical protein: weak evidence
- Rv0572c, hypothetical protein: weak evidence
- Rv0412c, membrane protein: weak evidence
- celA2a: weak evidence
- Rv1435c, hypothetical protein: weak evidence
- Rv1986, amino-acid transporter: weak evidence
- mazE1, antitoxin MazE1: weak evidence
- mazE6, antitoxin MazE6: weak evidence
- Rv3798, insertion sequence element IS1557 transposase: weak evidence
- espB, ESX-1 secretion-associated protein EspB: weak evidence
- fdxA, ferredoxin: weak evidence
- Rv3127, hypothetical protein: weak evidence
- Rv2658c, prophage protein: weak evidence
- trmB, tRNA (guanine-N(7)-)-methyltransferase: weak evidence
- Rv2729c, integral membrane protein: weak evidence
- Rv2346c, ESAT-6 like protein EsxO: weak evidence
- Rv2723, integral membrane protein: weak evidence
- Rv2722, hypothetical protein: weak evidence
- Rv0043c, HTH-type transcriptional regulator: weak evidence
- ppe15, PPE family protein PPE15: weak evidence
- Rv0571c, hypothetical protein: weak evidence
- rpoC, DNA-directed RNA polymerase subunit beta': weak evidence
- rpoB, DNA-directed RNA polymerase subunit beta: weak evidence
- vapB48, antitoxin VapB48: weak evidence
- Rv3131, NAD(P)H nitroreductase: weak evidence
- moaD1, molybdenum cofactor biosynthesis protein MoaD: weak evidence
- tuf, elongation factor Tu: weak evidence
- prpD, methylcitrate dehydratase PrpD: weak evidence
- acg, NAD(P)H nitroreductase acg: weak evidence
- Rv1996, universal stress protein: weak evidence
- yrbE1A, membrane protein: weak evidence
- ispH2, 4-hydroxy-3-methylbut-2-enyl diphosphate reductase: weak evidence
- vapC20, ribonuclease VapC20: weak evidence
- mazF1, toxin MazF1: weak evidence
- hspX, alpha-crystallin: weak evidence
- Rv1572c: weak evidence
- Rv2006, trehalose-6-phosphate phosphatase OtsB: weak evidence
- Rv3844, transposase: weak evidence
- Rv2827c, hypothetical protein: weak evidence
- Rv0219, transmembrane protein: weak evidence
- lprJ, lipoprotein LprJ: weak evidence
- ctpF, cation transporter ATPase F: weak evidence
- lprD, lipoprotein LprD: weak evidence
- Rv3075c, hypothetical protein: weak evidence
- Rv0574c, hypothetical protein: weak evidence
- Rv1588c, hypothetical protein: weak evidence
- Rv0505c, phosphoserine phosphatase SerB: weak evidence
- mutT3, 8-oxo-dGTP diphosphatase: weak evidence
- vapB38, antitoxin VapB38: weak evidence
- PPE43, PPE family protein PPE43: weak evidence
- Rv0348, transcriptional regulator: weak evidence
- Rv1116, hypothetical protein: weak evidence
- Rv1374c, hypothetical protein: weak evidence
- pstS1, phosphate ABC transporter substrate-binding lipoprotein PstS: weak evidence
- Rv2307B, glycine-rich protein: weak evidence
- Rv2242, hypothetical protein: weak evidence
- esxA, ESAT-6 protein EsxA: weak evidence
- fadE8, acyl-CoA dehydrogenase FadE8: weak evidence
- Rv3415c, hypothetical protein: weak evidence
- lppL, lipoprotein LppL: weak evidence
- Rv3747, hypothetical protein: weak evidence
- hmp, 3-ketosteroid-9-alpha-hydroxylase reductase subunit: weak evidence
- infA, translation initiation factor IF-1: weak evidence
- esxQ, ESAT-6 like protein EsxQ: weak evidence
- esxR, ESAT-6 like protein EsxR: weak evidence
- esxS, ESAT-6 like protein EsxS: weak evidence
- Rv2336, hypothetical protein: weak evidence
- Rv3269, hypothetical protein: weak evidence
- mmpS2, membrane protein MmpS2: weak evidence
- adoK, adenosine kinase: weak evidence
- mmaA3, methoxy mycolic acid synthase MmaA3: weak evidence
- Rv0474, HTH-type transcriptional regulator: weak evidence
- Rv3463, hypothetical protein: weak evidence
- PE7, PE family protein PE7: weak evidence
- vapB20, antitoxin VapB20: weak evidence
- PE31, PE family protein PE31: weak evidence
- PE34, PE family protein PE34: weak evidence
- Rv3096, hypothetical protein: weak evidence
- Rv1573, phage protein: weak evidence
- Rv2657c, prophage protein: weak evidence
- Rv0076c, membrane protein: weak evidence
- fabD, malonyl CoA-acyl carrier protein transacylase: weak evidence
- narG, nitrate reductase subunit alpha: weak evidence
- Rv3126c, hypothetical protein: weak evidence
- Rv3888c, membrane protein: weak evidence
- Rv0837c, hypothetical protein: weak evidence
- Rv2779c, Lrp/AsnC family transcriptional regulator: weak evidence
- PE22, PE family protein PE22: weak evidence
- tgs1, diacyglycerol O-acyltransferase: weak evidence
- Rv2387, hypothetical protein: weak evidence
- Rv0082, oxidoreductase: weak evidence
- PE_PGRS38, PE-PGRS family protein PE_PGRS38: weak evidence
- Rv2137c, hypothetical protein: weak evidence
- whiB1, transcriptional regulator WhiB1: weak evidence
- Rv0324, transcriptional regulator: weak evidence
- Rv3076, hypothetical protein: weak evidence
- pks15, polyketide synthase: weak evidence
- PPE52, PPE family protein PPE52: weak evidence
- lat, L-lysine-epsilon aminotransferase: weak evidence
- Rv3134c, universal stress protein: weak evidence
- ppe57, PPE family protein PPE57: weak evidence
- Rv3174, short-chain dehydrogenase/reductase: weak evidence
- cas2, CRISPR-associated endoribonuclease Cas2: weak evidence
- Rv2864c, penicillin-binding lipoprotein: weak evidence
- Rv1738, hypothetical protein: weak evidence
- Rv1829, hypothetical protein: weak evidence
- rpmB2, 50S ribosomal protein L28: weak evidence
- Rv0320, hypothetical protein: weak evidence
- pks11, chalcone synthase: weak evidence
- alkB, transmembrane alkane 1-monooxygenase AlkB: weak evidence
- PE17, PE family protein PE17: weak evidence
- Rv2005c, universal stress protein: weak evidence
